Target: CEP57L1
Organism: Homo sapiens
Identifier: Q8IYX8
Protein name: Centrosomal protein CEP57L1

Regulation collected from pathway and interaction resources:
AR (Androgen receptor) regulates transcription of CEP57L1 [HTRIdb; PMID 20610535]
Binding partners, no direction known: ALOX5 [HINT, InnateDB; PMID 25910212, 25416956]; CEP57L1 [HuRI, IntAct; PMID 25416956, 32296183]; KATNAL1 [HuRI, IntAct; PMID 25416956, 32296183]; MDFI [HuRI, IntAct; PMID 25416956, 32296183]; ZNF572 [HuRI, IntAct; PMID 32296183]

Intercellular roles and location: intracellular